Col6a1 mouse PMID:24302007
Organism: Mus musculus
Type: Gene Ontology causal activity model
Gene products: Col6a1

Activities:
1. activity of Col6a1 [mutant phenotype: PMID 24302007]
   occurs in: white fat [PMID 24302007]
   is causally upstream of or within metabolic process [mutant phenotype: PMID 24302007]
2. activity of Col6a1 [mutant phenotype: PMID 24302007]
   occurs in: white fat [PMID 24302007]
   is causally upstream of or within collagen metabolic process [mutant phenotype: PMID 24302007]
3. activity of Col6a1 [mutant phenotype: PMID 24302007]
   occurs in: white fat [PMID 24302007]
   is causally upstream of or within extracellular matrix structural constituent [mutant phenotype: PMID 24302007]
4. activity of Col6a1 [mutant phenotype: PMID 24302007]
   occurs in: white fat [PMID 24302007]
   is causally upstream of or within gene expression [mutant phenotype: PMID 24302007]
5. activity of Col6a1 [mutant phenotype: PMID 24302007]
   occurs in: white fat [PMID 24302007]
   is causally upstream of or within inflammatory response [mutant phenotype: PMID 24302007]
6. activity of Col6a1 [mutant phenotype: PMID 24302007]
   occurs in: beige adipocyte [PMID 24302007]
   is causally upstream of or within cell morphogenesis [mutant phenotype: PMID 24302007]